Peptidoglycan biosynthesis in Shewanella baltica (strain OS223)

Class: Cell wall biogenesis

Member: D-alanine--D-alanine ligase, gene ddl (Sbal223_2294), UniProt B8E569, EC 6.3.2.4
  2 D-alanine + ATP = D-alanyl-D-alanine + ADP + phosphate + H(+) [RHEA:11224]
  Cofactors: Mg(2+), Mn(2+)
  Location: Cytoplasm
  Evidence for the pathway: by sequence model
Member: Phospho-N-acetylmuramoyl-pentapeptide-transferase, gene mraY (Sbal223_0424), UniProt B8E695, EC 2.7.8.13
  UDP-N-acetyl-alpha-D-muramoyl-L-alanyl-gamma-D-glutamyl-meso-2,6-diaminopimeloyl-D-alanyl-D-alanine + di-trans,octa-cis-undecaprenyl phosphate = di-trans,octa-cis-undecaprenyl diphospho-N-acetyl-alpha-D-muramoyl-L-alanyl-D-glutamyl-meso-2,6-diaminopimeloyl-D-alanyl-D-alanine + UMP [RHEA:28386]
  Cofactors: Mg(2+)
  Location: Cell inner membrane; Multi-pass membrane protein
  Evidence for the pathway: by sequence model
Member: UDP-N-acetylglucosamine 1-carboxyvinyltransferase, gene murA (Sbal223_0719), UniProt B8E9M3, EC 2.5.1.7
  phosphoenolpyruvate + UDP-N-acetyl-alpha-D-glucosamine = UDP-N-acetyl-3-O-(1-carboxyvinyl)-alpha-D-glucosamine + phosphate [RHEA:18681]
  Location: Cytoplasm
  Function: Cell wall formation. Adds enolpyruvyl to UDP-N-acetylglucosamine.
  Evidence for the pathway: by sequence model
Member: UDP-N-acetylmuramate--L-alanine ligase, gene murC (Sbal223_0428), UniProt B8E699, EC 6.3.2.8
  UDP-N-acetyl-alpha-D-muramate + L-alanine + ATP = UDP-N-acetyl-alpha-D-muramoyl-L-alanine + ADP + phosphate + H(+) [RHEA:23372]
  Location: Cytoplasm
  Function: Cell wall formation.
  Evidence for the pathway: by sequence model
Member: UDP-N-acetylglucosamine--N-acetylmuramyl-(pentapeptide) pyrophosphoryl-undecaprenol N-acetylglucosamine transferase, gene murG (Sbal223_0427), UniProt B8E698, EC 2.4.1.227
  di-trans,octa-cis-undecaprenyl diphospho-N-acetyl-alpha-D-muramoyl-L-alanyl-D-glutamyl-meso-2,6-diaminopimeloyl-D-alanyl-D-alanine + UDP-N-acetyl-alpha-D-glucosamine = di-trans,octa-cis-undecaprenyl diphospho-[N-acetyl-alpha-D-glucosaminyl-(1->4)]-N-acetyl-alpha-D-muramoyl-L-alanyl-D-glutamyl-meso-2,6-diaminopimeloyl-D-alanyl-D-alanine + UDP + H(+) [RHEA:31227]
  Location: Cell inner membrane; Peripheral membrane protein; Cytoplasmic side
  Function: Cell wall formation. Catalyzes the transfer of a GlcNAc subunit on undecaprenyl-pyrophosphoryl-MurNAc-pentapeptide (lipid intermediate I) to form undecaprenyl-pyrophosphoryl-MurNAc-(pentapeptide)GlcNAc (lipid intermediate II).
  Evidence for the pathway: by sequence model
Member: Glutamate racemase, gene murI (Sbal223_4075), UniProt B8EBM4, EC 5.1.1.3
  L-glutamate = D-glutamate [RHEA:12813]
  Function: Provides the (R)-glutamate required for cell wall biosynthesis.
  Evidence for the pathway: by sequence model
